Relations of Homo sapiens GXYLT2 in Comparative Toxicogenomics Database, through Pathway Commons
Gene-to-gene relations here were derived automatically, often by joining two papers through a shared chemical. They need not mean that one gene acts on the other.

GXYLT2 has its expression controlled by NOG [PMID 27188386].
GXYLT2 is affected by 17beta-estradiol [PMID 20106945, 21632981]; 4,4'-sulfonyldiphenol [PMID 31601247]; Copper [PMID 20971185]; aflatoxin B1 [PMID 22100608, 27153756]; all-trans-retinoic acid [PMID 21934132, 33167477]; aristolochic acid A [PMID 33212167]; benzo[a]pyrene [PMID 20106945, 21632981]; bisphenol A [PMID 31601247]; cisplatin [PMID 27392435]; cyclosporin A [PMID 25562108, 27989131]; dexamethasone [PMID 22733784, 25047013]; dorsomorphin [PMID 27188386]; doxorubicin [PMID 29803840]; folic acid [PMID 21867686]; fulvestrant [PMID 31601247]; mercury dibromide [PMID 27188386]; methylisothiazolinone [PMID 31629900]; methylmercury chloride [PMID 28001369]; nickel atom [PMID 25583101]; niclosamide [PMID 36318118]; phenylmercury acetate [PMID 26272509, 27188386]; potassium chromate [PMID 22714537]; sulforaphane [PMID 26833863, 31838189]; sunitinib [PMID 31533062]; trichostatin A [PMID 26272509, 27188386].
GXYLT2 is affected by valproic acid [PMID 23179753, 24383497, 24896083, 25979313, 26272509, 27188386 and 2 more].